9-cis-Retinol (cpd16480) in ModelSEED biochemistry

formula C20H30O, charge 0, mass 286.0; SMILES CC1=C(/C=C/C(C)=C\C=C\C(C)=C\CO)C(C)(C)CCC1; InChIKey FPIPGXGPPPQFEQ-MKOSUFFBSA-N

Synonyms: (2E,4E,6Z,8E)-3,7-dimethyl-9-(2,6,6-trimethylcyclohex-1-en-1-yl)nona-2,4,6,8-tetraen-1-ol; (9cis)-retinol

KEGG C16682; MetaCyc CPD-13538; ChEBI 78272; BiGG retinol_9_cis

Formed in:
- Retinol <=> 9-cis-Retinol (rxn53875)
- 11-cis-Retinol <=> 9-cis-Retinol (rxn53878)
Consumed in:
- NAD + 9-cis-Retinol <=> NADH + H+ + 9-cis-Retinal (rxn11893, EC 1.1.1.-, 1.1.1.315)
- NADP + 9-cis-Retinol <=> NADPH + H+ + 9-cis-Retinal (rxn11894, EC 1.1.1.-)
- Myristoyl-CoA + 9-cis-Retinol <=> CoA + 9-cis-retinyl tetradecanoate (rxn53860)